Ceramide-3 Phytosphingosine:n-C26:0OH) (cpd15227) in ModelSEED biochemistry

formula C44H89NO5, charge 0, mass 711.0

Synonyms: Ceramide-3 (Phytosphingosine:n-C26:0OH)

BiGG cer3_26

Formed in:
- NADPH + O2 + H+ + Ceramide-2 Phytosphingosine:n-C26:0) <=> H2O + NADP + Ceramide-3 Phytosphingosine:n-C26:0OH) (rxn09600)
- H2O + 0.01 Inositol phosphorylceramide, ceramide-3 (26C), yeast-specific <=> H+ + Inositol 1-phosphate + Ceramide-3 Phytosphingosine:n-C26:0OH) (rxn13331)
- H2O + 0.01 mannose-(inositol-P)2-ceramide, ceramide-3 (26C), yeast-specific <=> H+ + Ceramide-3 Phytosphingosine:n-C26:0OH) + Mannose-(inositol-P)2 (rxn13352)
- H2O + 0.01 mannose-inositol phosphorylceramide, ceramide-3 (26C) <=> H+ + Ceramide-3 Phytosphingosine:n-C26:0OH) + mannose-1D-myo-Inositol 1-phosphate (rxn13358)
Consumed in:
- 0.01 1-Phosphatidyl-myo-inositol + Ceramide-3 Phytosphingosine:n-C26:0OH) <=> 0.01 1,2-Diacylglycerol, yeast-specific + 0.01 Inositol phosphorylceramide, ceramide-3 (26C), yeast-specific (rxn09594)